EC 2.7.4.2: phosphomevalonate kinase (BRENDA) (part 1 of 2)
Reaction: ATP + (R)-5-phosphomevalonate = ADP + (R)-5-diphosphomevalonate
Class: Transferases > Transferring phosphorus-containing groups > Phosphotransferases with a phosphate group as acceptor
Synonyms: 5-phosphomevalonate kinase, ATP:5-phosphomevalonate phosphotransferase, kinase, phosphomevalonate (phosphorylating), mevalonate phosphate kinase, mevalonate-5-phosphate kinase, mevalonic acid phosphate kinase, More, phosphomevalonate kinase, phosphomevalonic kinase, PMK, PMVAK, SSO2988
BRENDA pathways: mevalonate metabolism
KEGG pathways: Biosynthesis of secondary metabolites; Terpenoid backbone biosynthesis
MetaCyc pathways: isoprene biosynthesis II (engineered); mevalonate pathway I (eukaryotes and bacteria)

Bloch, K.; Chaykin, S.; Phillips, A.H.; De Waard, A. Mevalonic acid pyrophosphate and isopentenylpyrophosphate (1959), J. Biol. Chem., 234, 2595-2604.
Organisms: Saccharomyces cerevisiae
Natural substrates and products: ATP + (R)-5-phosphomevalonate -> ADP + 5-diphosphomevalonate
Substrates and products: ATP + 5-phosphomevalonate -> ADP + 5-diphosphomevalonate (maximal activity at 10 mM ATP)
Metals and ions: Co2+ (can partially replace Mg2+ in activation); Fe2+ (can partially replace Mg2+ in activation); Mg2+ (divalent cation required, Mg2+ most efficient); Mn2+ (can partially replace Mg2+ in activation); Zn2+ (can partially replace Mg2+ in activation)
Inhibitors (-): ATP (above 10 mM)
Specific activity: 0.06 µmol/min/mg
pH optimum: 5.5-10
Purification: ammonium sulfate, ethanol, phosphate gel, DEAE-cellulose

Eyzaguirre, J.; Bazaes, S. Phosphomevalonate kinase from pig liver (1985), Methods Enzymol., 110, 78-85.
Organisms: Sus scrofa
Reaction and mechanism: ATP + (R)-5-phosphomevalonate = ADP + (R)-5-diphosphomevalonate (ordered mechanism)
Substrates and products: ATP + 5-phosphomevalonate <=> ADP + 5-diphosphomevalonate ((3R)-phosphomevalonate; product: (3R)-diphosphomevalonate); ATP + 5-phosphomevalonate <=> ADP + 5-diphosphomevalonate (absolute specificity for ATP; product: (3R)-diphosphomevalonate); ATP + 5-phosphomevalonate <=> ADP + 5-diphosphomevalonate (the equilibrium constant is near unity at pH 7.5 and 30°C; product: (3R)-diphosphomevalonate)
Metals and ions: Co2+ (can partially replace Mg2+ in activation); Mg2+ (divalent cation required, Mg2+ most efficient); Mn2+ (can partially replace Mg2+ in activation); Zn2+ (can partially replace Mg2+ in activation)
KM: 0.056 mM for ATP (pH 7.5, 30°C)
Specific activity: 69.1 µmol/min/mg
Source tissue: liver
Subunits: monomer (1 * 21000, SDS-PAGE)
Molecular weight: 21000 Da (1 * 21000, SDS-PAGE); 22000 Da; 22500 Da
pH optimum: 7.5-9.5
Temperature optimum: 30 °C (assay at)
Storage: -20°C, 10 mM Tris-HCl, pH 7.5, 1 mM dithiothreitol, 50% glycerol, 15 months, 20% loss of acctivity
Oxidation stability: very unstable in absence of thiol compounds
Purification: ammonium sulfate, DEAE-cellulose, BioGel P-150, hydroxylapatite, Blue Dextran-Sepharose

Popjak, G.; Parker, T.S.; Sarin, V.; Tropp, B.E.; Engel, R. Inhibition of 5-phosphomevalonate kinase by an isosteric analogue of 5-phosphomevalonate (1978), J. Am. Chem. Soc., 100, 8014-8016.
Organisms: Rattus norvegicus
Inhibitors (-): 3-Hydroxy-3-methyl-6-phosphohexanoic acid
Source tissue: liver

Skilleter, D.N.; Kekwick, R.G.O. The enzymes forming isopentenyl pyrophosphate from 5-phosphomevalonate (mevalonate 5-phosphate) in the latex of Hevea brasiliensis (1971), Biochem. J., 124, 407-417.
Organisms: Hevea brasiliensis
Substrates and products: ATP + 5-phosphomevalonate -> ADP + 5-diphosphomevalonate (no activity with CTP and GTP); ITP + 5-phosphomevalonate -> IDP + 5-diphosphomevalonate (6% of activity with ATP); UTP + 5-phosphomevalonate -> UDP + 5-diphosphomevalonate (13% of activity with ATP)
Metals and ions: Fe2+ (can partially replace Mg2+ in activation); Fe2+ (maximal activation at a Fe2+/ATP ratio of 4:1); Mg2+ (maximal activity at 5 mM MgCl2, maximal activity at a Mg2+/ATP ratio of 3:1, Mn2+ and Mg2+ most effective); Mn2+ (can partially replace Mg2+ in activation); Mn2+ (maximal activity at a Mn2+/ATP ratio of 1:1); Mn2+ (Mn2+ and Mg2+ are the most effective); Zn2+ (can partially replace Mg2+ in activation); Zn2+ (maximal activation at a Zn2+/ATP ratio of 2:1)
Inhibitors (-): ATP (slight stimulation at 10 mM)
KM: 0.042 mM for 5-phosphomevalonate (pH 7.2, 30°C); 0.19 mM for ATP (pH 7.2, 30°C)
Specific activity: 0.16 µmol/min/mg
Source tissue: latex
pH range: 6-8.5 (approx. 50% of maximal activity at pH 6.5 and pH 8.2 respectively)
Temperature optimum: 30 °C (assay at); 40 °C
pH stability: 6-7.5 (unstable below pH 6.0 and above pH 7.5)
Thermal stability: 40 °C (70% loss of activity after 30 min); 45 °C (complete loss of activity after 30 min)
Storage: -10°C, 1 month, no loss of activity
Purification: Sephadex G-200

Bazaes, S.; Beytia, E.; Jabalquinto, A.M.; Solis de Ovando, F.; Gomez, I.; Eyzaguirre, J. Pig liver phosphomevalone kinase. 1. Purification and properties (1980), Biochemistry, 19, 2300-2304.
Organisms: Sus scrofa
Reaction and mechanism: ATP + (R)-5-phosphomevalonate = ADP + (R)-5-diphosphomevalonate (sequential mechanism)
Natural substrates and products: ATP + (R)-5-phosphomevalonate <=> ADP + 5-diphosphomevalonate (one of the enzymes in the biosynthetic pathway of the polyisoprenoid precursor isopentenyl diphosphate, enzyme has no regulatory function in cholesterol biosynthesis in liver)
Substrates and products: ATP + 5-phosphomevalonate -> ADP + 5-diphosphomevalonate (absolute specificity for ATP)
Metals and ions: Co2+ (can partially replace Mg2+ in activation); Co2+ (63.6% of the activity with Mg2+); Mg2+ (maximal activity at 5 mM); Mg2+ (divalent cation required, Mg2+ most efficient); Mn2+ (can partially replace Mg2+ in activation); Mn2+ (62.2% of the activity with Mg2+); Zn2+ (can partially replace Mg2+ in activation); Zn2+ (65.1% of the activity with Mg2+)
KM: 0.075 mM for phosphomevalonate; 0.46 mM for ATP
Specific activity: 69.1 µmol/min/mg
Source tissue: liver
Subunits: monomer (1 * 21000, SDS-PAGE)
Molecular weight: 21000 Da (1 * 21000, SDS-PAGE); 22000 Da (sucrose density gradient centrifugation); 22500 Da (gel filtration)
pH optimum: 7.5-9.5
pH range: 6-9.5 (approx. 30% of maximal activity at pH 6.0)
Temperature optimum: 30 °C
Storage: -20°C, 10 mM Tris or phosphate buffer, pH 7.5, 50% glycerol, 10 mM 2-mercaptoethanol, 60 days, no loss of activity; -20°C, 50% glycerol; 4°C, 10 mM 2-mercaptoethanol, 3 months, no loss of activity; 4°C, 20 days, 99% loss of activity
Purification: ammonium sulfate, DEAE-cellulose, BioGel P-150, hydroxylapatite, Blue Dextran-Sepharose

Bazaes, S.; Beytia, E.; Jabalquinto, A.M.; Solis de Ovando, F.; Gomez, I. Pig liver phosphomevalonate kinase. 2. Participation of cysteinyl and lysyl groups in catalysis (1980), Biochemistry, 19, 2305-2310.
Organisms: Sus scrofa
Substrates and products: ATP + 5-phosphomevalonate -> ADP + 5-diphosphomevalonate
Inhibitors (-): 5,5'-dithiobis(2-nitrobenzoate) (0.1 mM, almost complete inactivation after 5 min, phosphomevalonate partially protects, inactivation is reverted by 2-mercaptoethanol or dithiothreitol); pyridoxal 5'-phosphate (0.5 mM, 80% inactivation after 30 min, phosphomevalonate protects); pyridoxamine 5'-phosphate (0.25 mM, 60% inactivation after 20 min)
KM: 0.0082 mM for phosphomevalonate (pH 7.5, 30°C); 0.256 mM for ATP (pH 7.5, 30°C)
kcat: 10.2 s-1 for phosphomevalonate (pH 7.5, 30°C)
Source tissue: liver
Temperature optimum: 30 °C (assay at)

Shama Bhat, C.; Ramasarma, T. Inhibition of rat liver mevalonate pyrophosphate decarboxylase and mevalonate phosphate kinase by phenyl and phenolic compounds (1979), Biochem. J., 181, 143-151.
Organisms: Rattus norvegicus
Substrates and products: ATP + 5-phosphomevalonate -> ADP + 5-diphosphomevalonate
Inhibitors (-): 4-hydroxybenzaldehyde (2.5 mM, 11% inhibition); 4-hydroxybenzoic acid (2.5 mM, 28% inhibition); 4-hydroxyphenylpropionic acid (2.5 mM, 46% inhibition); Anisic acid (2.5 mM, 27% inhibition); Cinnamic acid (2.5 mM, 28% inhibition); isoferulic acid (2.5 mM, 64% inhibition); m-coumaric acid (2.5 mM, 70% inhibition); p-coumaric acid (1.25 mM, 46% inhibition)
Ki: 2.39 mM for p-coumaric acid (pH 7.4, 37°C); 2.48 mM for Cinnamic acid (pH 7.4, 37°C); 3.85 mM for isoferulic acid (pH 7.4, 37°C)
Source tissue: liver

Schulte, A.E.; Van der Heijden, R.; Verpoorte, R. Purification and characterization of phosphomevalonate kinase from Catharanthus roseus (1999), Phytochemistry, 52, 975-983.
Organisms: Catharanthus roseus
Natural substrates and products: ATP + (R)-5-phosphomevalonate -> ADP + 5-diphosphomevalonate (involved in isoprenoid biosynthesis pathway)
Substrates and products: ATP + 5-phosphomevalonate -> ADP + 5-diphosphomevalonate
Metals and ions: Mg2+ (divalent cation required for activity, Mg2+ most effective); Mn2+ (52% of activity with Mg2+); Ni2+ (4.7% of activity with Mg2+); Zn2+ (22% of activity with Mg2+)
KM: 0.22 mM for ATP (pH 7.5, 30°C); 0.35 mM for phosphomevalonate (pH 7.5, 30°C)
Specific activity: 0.21 µmol/min/mg
Source tissue: cell suspension culture
Molecular weight: 128000 Da (gel filtration)
pH optimum: 7-9 (sharp drop in activity below pH 7.0 and above pH 9.0)
Stability: sulfhydryl reagents are not essential to protect the activity of phosphomevalonate kinase
Purification: Q Sepharose, Phenyl Sepharose, Sephacryl S200, Mono Q, gel filtration, Shodex KW803

Olivier, L.M.; Chambliss, K.L.; Gibson, K.M.; Krisans, S.K. Characterization of phosphomevalonate kinase: chromosomal localization, regulation, and subcellular targeting (1999), J. Lipid Res., 40, 672-679.
Organisms: Homo sapiens, Rattus norvegicus
Protein: PMVK (Q15126) (the 5'-UTR and the first 30 amino acids are missing in this clone) [Homo sapiens]
Substrates and products: ATP + 5-phosphomevalonate -> ADP + 5-diphosphomevalonate [Rattus norvegicus, Homo sapiens]
Localisation: peroxisome (phosphomevalonate kinase cDNA contains a putative peroxisomal target signal, phosphomevalonate kinase-green fluorescent fusion protein is imported into peroxisomes) [Homo sapiens]
Source tissue: liver [Rattus norvegicus]
Cloning: expression of phosphomevalonate kinase-green fluorescence fusion protein in CHO cells and fibroblasts [Homo sapiens]

Romanowski, M.J.; Bonanno, J.B.; Burley, S.K. Crystal structure of the Streptococcus pneumoniae phosphomevalonate kinase, a member of the GHMP kinase superfamily (2002), Proteins Struct. Funct. Genet., 47, 568-571.
Organisms: Staphylococcus aureus, Streptococcus pneumoniae
Substrates and products: ATP + 5-phosphomevalonate -> ADP + 5-diphosphomevalonate [Staphylococcus aureus, Streptococcus pneumoniae]
Subunits: x * 37747, MALDI mass spectroscopy [Streptococcus pneumoniae]; monomeric in solution, hexameric in crystals [Streptococcus pneumoniae]
Molecular weight: 37747 Da (x * 37747, MALDI mass spectroscopy) [Streptococcus pneumoniae]
Crystal structure: hanging-drop vapor diffusion at 20°C against a reservoir containing 100 mM HEPES pH 7.5, 800 mM NaH2PO4, 8000 mM KH2PO4 and 30 mM unbuffered ATP, crystals diffract to 2.4 A resolution [Streptococcus pneumoniae]
Cloning: expression in Escherichia coli [Staphylococcus aureus, Streptococcus pneumoniae]
Purification: Se-Met fusion protein, glutathione and Sepharose Q resins [Streptococcus pneumoniae]

Pilloff, D.; Dabovic, K.; Romanowski, M.J.; Bonanno, J.B.; Doherty, M.; Burley, S.K.; Leyh, T.S. The kinetic mechanism of phosphomevalonate kinase (2003), J. Biol. Chem., 278, 4510-4515.
Organisms: Streptococcus pneumoniae
Natural substrates and products: ATP + (R)-5-phosphomevalonate <=> ADP + 5-diphosphomevalonate (enzyme of mevalonate pathway)
Substrates and products: ADPbetaS + 5-diphosphomevalonate <=> ATPbetaS + 5-phosphomevalonate (41fold slower kcat than with ADP); ATP + 5-phosphomevalonate <=> ADP + 5-diphosphomevalonate
Inhibitors (-): 5-diphosphomevalonate; ADP; AMP-PNP (competitive dead-end inhibition vs. ATP); ATP; mevalonate (competitive vs. phosphomevalonate, noncompetitive vs. ATP); phosphomevalonate
Ki: 0.0077 mM for phosphomevalonate (pH 7.0, 25°C); 0.014 mM for 5-diphosphomevalonate (pH 7.0, 25°C); 0.137 mM for ATP (pH 7.0, 25°C); 0.41 mM for ADP (pH 7.0, 25°C)
KM: 0.0042 mM for phosphomevalonate (pH 7.0, 25°C); 0.012 mM for diphosphomevalonate (pH 7.0, 25°C); 0.074 mM for ATP (pH 7.0, 25°C); 0.35 mM for ADP (pH 7.0, 25°C); 0.38 mM for ADPbetaS (pH 7.0, 25°C)
kcat: 0.095 s-1 for ADPbetaS (pH 7.0, 25°C); 3.4 s-1 for ATP (pH 7.0, 25°C); 3.9 s-1 for ADP (pH 7.0, 25°C)

Hogenboom, S.; Tuyp, J.J.; Espeel, M.; Koster, J.; Wanders, R.J.; Waterham, H.R. Phosphomevalonate kinase is a cytosolic protein in humans (2004), J. Lipid Res., 45, 697-705.
Organisms: Homo sapiens
Natural substrates and products: ATP + (R)-5-phosphomevalonate -> ADP + (R)-5-diphosphomevalonate (mevalonate pathway of isopentenyl diphosphate biosynthesis)
Localisation: cytosol
Source tissue: fibroblast (endogenously expressed human phosphomevalonate kinase and overexpressed human phosphomevalonate kinase); HEK-293 cell (endogenously expressed human phosphomevalonate kinase and overexpressed human phosphomevalonate kinase); liver (endogenously expressed human phosphomevalonate kinase)
Cloning: expressed in CV-1 cells; expression in human embryonic kidney (HEK-293) Flp-In and CV1 cells
Names used: phosphomevalonate kinase; PMK

Doun, S.S.; Burgner, J.W.2nd.; Briggs, S.D.; Rodwell, V.W. Enterococcus faecalis phosphomevalonate kinase (2005), Protein Sci., 14, 1134-1139.
Organisms: Enterococcus faecalis, Enterococcus faecalis 41
Natural substrates and products: ATP + (R)-5-phosphomevalonate -> ADP + (R)-5-diphosphomevalonate (mevalonate pathway of isopentenyl diphosphate biosynthesis) [Enterococcus faecalis, Enterococcus faecalis 41]
Substrates and products: ATP + (R,S)-5-phosphomevalonate -> ADP + (R,S)-5-diphosphomevalonate [Enterococcus faecalis, Enterococcus faecalis 41]; CTP + (R,S)-5-phosphomevalonate -> CDP + (R,S)-5-diphosphomevalonate (0.4% activity) [Enterococcus faecalis, Enterococcus faecalis 41]; GTP + (R,S)-5-phosphomevalonate -> GDP + (R,S)-5-diphosphomevalonate (3.6% activity) [Enterococcus faecalis, Enterococcus faecalis 41]; TTP + (R,S)-5-phosphomevalonate -> TDP + (R,S)-5-diphosphomevalonate (1.6% activity) [Enterococcus faecalis, Enterococcus faecalis 41]
Metals and ions: Ca2+ (10 mM cannot replace Mn2+ or Mg2+) [Enterococcus faecalis]; Mn2+ (preferred cation to activate the enzyme, optimal concentration about 4 mM) [Enterococcus faecalis]
KM: 0.17 mM for ATP [Enterococcus faecalis]; 0.19 mM for (R,S)-5-phosphomevalonate [Enterococcus faecalis]
Specific activity: 3.9 µmol/min/mg [Enterococcus faecalis]
Subunits: dimer (2 * 48000, SDS-PAGE, analytical ultracentrifugation, 2 * 40500, amino acid sequence) [Enterococcus faecalis]
Molecular weight: 40500 Da (2 * 48000, SDS-PAGE, analytical ultracentrifugation, 2 * 40500, amino acid sequence) [Enterococcus faecalis]; 48000 Da (2 * 48000, SDS-PAGE, analytical ultracentrifugation, 2 * 40500, amino acid sequence) [Enterococcus faecalis]; 76000 Da (analytical ultracentrifugation) [Enterococcus faecalis]; 81000 Da (calculated from amino acid sequence) [Enterococcus faecalis]
pH optimum: 8 [Enterococcus faecalis]
Temperature optimum: 37 °C [Enterococcus faecalis]
Cloning: expression in Escherichia coli BL21(DE3) [Enterococcus faecalis]
Purification: recombinant protein [Enterococcus faecalis]
Application: medicine (the enzymes of the mevalonate pathway of isopentenyl diphosphate biosynthesis represent potential for addressing a pressing human health concern, the development of antibiotics against resistent strains of the Gram-positive streptococci) [Enterococcus faecalis]
Names used: phosphomevalonate kinase [Enterococcus faecalis]

Eyzaguirre, J.; Valdebenito, D.; Cardemil, E. Pig liver phosphomevalonate kinase: kinetic mechanism (2006), Arch. Biochem. Biophys., 454, 188-195.
Organisms: Sus scrofa
Reaction and mechanism: ATP + (R)-5-phosphomevalonate = ADP + (R)-5-diphosphomevalonate (kinetic mechanism, the enzyme follows hyperbolic kinetics and a sequential mechanism)
Natural substrates and products: ATP + (R)-5-phosphomevalonate <=> ADP + (R)-5-diphosphomevalonate (one of the initial steps in the biosynthesis of steroids and isoprenoids)
Substrates and products: ATP + (R)-5-phosphomevalonate <=> ADP + (R)-5-diphosphomevalonate
Cofactors: ADP; ATP
Metals and ions: Mg2+ (the enzyme requires cations with Mg2+ being the most effective)
Ki: inhibition kinetics, product inhibition patterns
KM: detailed kinetics, Bi Bi sequential ordered mechanism with phosphomevalonate as the first substrate and ADP the last product, the enzyme follows hyperbolic kinetics and a sequential mechanism, initial velocity and isotope exchange at equilibrium measurements, overview; 0.012 mM for (R)-5-phosphomevalonate (pH 7.5, 30°C); 0.043 mM for ATP (pH 7.5, 30°C); 0.043 mM for ATP (ATP in form of MgATP2-)
Specific activity: 0.16 µmol/min/mg (purified enzyme)
Source tissue: liver
Subunits: x * 21000-22500, SDS-PAGE
pH optimum: 7.5-9.5
Temperature optimum: 30 °C (assay at)
Purification: native enzyme from liver
Names used: phosphomevalonate kinase; PMK

Herdendorf, T.J.; Miziorko, H.M. Phosphomevalonate kinase: functional investigation of the recombinant human enzyme (2006), Biochemistry, 45, 3235-3242.
Organisms: Homo sapiens
Protein: PMVK (Q15126) (gene PMVK)
Reaction and mechanism: ATP + (R)-5-phosphomevalonate = ADP + (R)-5-diphosphomevalonate (residue R22 is important for catalysis)
Natural substrates and products: ATP + (R)-mevalonate 5-phosphate <=> ADP + (R)-mevalonate 5-diphosphate (the enzyme catalyzes a key step in isoprenoid/sterol biosynthesis)
Substrates and products: ATP + (R)-5-phosphomevalonate -> ADP + (R)-5-diphosphomevalonate; ATP + (R)-mevalonate 5-phosphate <=> ADP + (R)-mevalonate 5-diphosphate
Cofactors: ADP; ATP (as MgATP2-, the enzyme possesses an N-terminal basic residue rich sequence, a possible Walker A ATP binding motif)
Metals and ions: Mg2+ (as MgATP2-)
KM: steady-state kinetics; 0.034 mM for (R)-mevalonate 5-phosphate (pH 7.0, 30°C, recombinant wild-type enzyme); 0.041 mM for (R)-mevalonate 5-diphosphate (pH 7.0, 30°C, recombinant wild-type enzyme); 0.047 mM for ADP (pH 7.0, 30°C, recombinant wild-type enzyme); 0.047 mM for (R)-mevalonate 5-diphosphate (pH 7.0, 30°C, recombinant mutant R18Q); 0.065 mM for ADP (pH 7.0, 30°C, recombinant mutant R18Q); 0.079 mM for ADP (pH 7.0, 30°C, recombinant mutant D23N); 0.079 mM for (R)-mevalonate 5-diphosphate (pH 7.0, 30°C, recombinant mutant K19M); 0.107 mM for ATP (pH 7.0, 30°C, recombinant wild-type enzyme); 0.107 mM for ATP (ATP in form of MgATP2-); 0.116 mM for (R)-mevalonate 5-phosphate (pH 7.0, 30°C, recombinant mutant D23N); 0.123 mM for (R)-mevalonate 5-phosphate (pH 7.0, 30°C, recombinant mutant R18Q); 0.131 mM for ADP (pH 7.0, 30°C, recombinant mutant K19M); 0.138 mM for (R)-mevalonate 5-diphosphate (pH 7.0, 30°C, recombinant mutant D23N); 0.176 mM for (R)-mevalonate 5-phosphate (pH 7.0, 30°C, recombinant mutant K17M); 0.187 mM for (R)-mevalonate 5-diphosphate (pH 7.0, 30°C, recombinant mutant K17M); 0.23 mM for (R)-mevalonate 5-phosphate (pH 7.0, 30°C, recombinant mutant K19M); 0.286 mM for ADP (pH 7.0, 30°C, recombinant mutant K17M); 0.536 mM for ATP (pH 7.0, 30°C, recombinant mutant R18Q); 0.536 mM for ATP (ATP in form of MgATP2-); 0.556 mM for ATP (pH 7.0, 30°C, recombinant mutant K17M); 0.556 mM for ATP (ATP in form of MgATP2-); 0.815 mM for ATP (pH 7.0, 30°C, recombinant mutant D23N); 0.815 mM for ATP (ATP in form of MgATP2-); 1.312 mM for ATP (pH 7.0, 30°C, recombinant mutant K19M); 1.312 mM for ATP (ATP in form of MgATP2-)
Variants: D23N (site-directed mutagenesis, the mutant shows highly reduced activity in both forward and reverse reactions compared to the wild-type enzyme); K17M (site-directed mutagenesis, the mutant shows reduced activity in both forward and reverse reactions compared to the wild-type enzyme); K19M (site-directed mutagenesis, the mutant shows highly reduced activity in both forward and reverse reactions compared to the wild-type enzyme); K22M (site-directed mutagenesis, the mutant shows a 10000fold reduced activity in both forward and reverse reactions compared to the wild-type enzyme, almost inactive mutant); R18Q (site-directed mutagenesis, the mutant shows highly reduced activity in both forward and reverse reactions compared to the wild-type enzyme)
Subunits: monomer (1 * 24200, sequence calculation); homology modeling for structure analysis, the model conforms to a nucleoside monophosphate kinase family fold, overview
Molecular weight: 22900 Da (recombinant His-tagged wild-type enzyme, gel filtration); 24200 Da (1 * 24200, sequence calculation)
pH optimum: 7 (assay at)
Temperature optimum: 30 °C (assay at)
Cloning: gene PMVK, DNA and amino acid sequence determination and analysis, functional expression of soluble His-tagged wild-type enzyme and of His-tagged mutants in Escherichia coli strains JM109 and BL21(DE3)
Purification: recombinant His-tagged wild-type and mutant enzymes from Escherichia coli by nickel affinity chromatography
Names used: the enzyme belongs to the nucleoside monophosphate, NMP kinase family; PMK

Herdendorf, T.J.; Miziorko, H.M. Functional evaluation of conserved basic residues in human phosphomevalonate kinase (2007), Biochemistry, 46, 11780-11788.
Organisms: Homo sapiens
Protein: PMVK (Q15126) (PMVK (Q15126): gene PMVK)
Reaction and mechanism: ATP + (R)-5-phosphomevalonate = ADP + (R)-5-diphosphomevalonate (residue R110 is important to PMK catalysis, which is also influenced by K48 and R73. R111 and R84 contribute to binding of mevalonate 5-phosphate and R141 to binding of ATP)
Natural substrates and products: ATP + (R)-5-phosphomevalonate <=> ADP + (R)-5-diphosphomevalonate
Substrates and products: ADP + (R)-5-diphosphomevalonate <=> ATP + (R)-5-phosphomevalonate; ATP + (R)-mevalonate 5-phosphate -> ADP + (R)-mevalonate 5-diphosphate
Cofactors: ADP; ATP (binding analysis by wild-type enzyme and mutants R110M and R141M using TNP-ATP, a fluorescent analogue of ATP, overview)
Metals and ions: Mg2+ (a cation-dependent reaction)
Inhibitors (-): (R)-5-diphosphomevalonate; mevalonate 5-diphosphate (product inhibition, mutants R111M and R84M show decreased sensitivity compared to the wild-type enzyme)
Ki: 0.018 mM for mevalonate 5-diphosphate (pH 7.0, 30°C, recombinant wild-type enzyme); 0.018 mM for (R)-5-diphosphomevalonate (wild-type, 30°C, pH 8.0); 0.806 mM for mevalonate 5-diphosphate (pH 7.0, 30°C, recombinant mutant R111M); 0.806 mM for (R)-5-diphosphomevalonate (mutant R111M, 30°C, pH 8.0); 1.14 mM for mevalonate 5-diphosphate (pH 7.0, 30°C, recombinant mutant R84M); 1.14 mM for (R)-5-diphosphomevalonate (mutant R84M, 30°C, pH 8.0)
KM: kinetics of recombinant wild-type and mutant enzymes, overview; 0.007 mM for (R)-mevalonate 5-diphosphate (pH 7.0, 30°C, recombinant mutant K48M); 0.007 mM for (R)-5-diphosphomevalonate (mutant K48M, 30°C, pH 7.0); 0.034 mM for (R)-mevalonate 5-phosphate (pH 7.0, 30°C, recombinant wild-type enzyme); 0.034 mM for (R)-5-phosphomevalonate (wild-type, 30°C, pH 7.0); 0.041 mM for (R)-mevalonate 5-diphosphate (pH 7.0, 30°C, recombinant wild-type enzyme); 0.041 mM for (R)-mevalonate 5-diphosphate (pH 7.0, 30°C, recombinant mutant R73M); 0.041 mM for (R)-5-diphosphomevalonate (wild-type, 30°C, pH 7.0); 0.041 mM for (R)-5-diphosphomevalonate (mutant R73M, 30°C, pH 7.0); 0.044 mM for (R)-mevalonate 5-diphosphate (pH 7.0, 30°C, recombinant mutant K69M); 0.044 mM for (R)-5-diphosphomevalonate (mutant K69M, 30°C, pH 7.0); 0.045 mM for (R)-mevalonate 5-diphosphate (pH 7.0, 30°C, recombinant mutant R93M); 0.045 mM for (R)-5-diphosphomevalonate (mutant R93M, 30°C, pH 7.0); 0.047 mM for ADP (pH 7.0, 30°C, recombinant wild-type enzyme); 0.047 mM for (R)-mevalonate 5-phosphate (pH 7.0, 30°C, recombinant mutant R138M); 0.047 mM for ADP (wild-type, 30°C, pH 7.0); 0.047 mM for (R)-5-phosphomevalonate (mutant R138M, 30°C, pH 7.0); 0.048 mM for (R)-mevalonate 5-phosphate (pH 7.0, 30°C, recombinant mutant R93M); 0.048 mM for (R)-5-phosphomevalonate (mutant R93M, 30°C, pH 7.0); 0.057 mM for (R)-mevalonate 5-diphosphate (pH 7.0, 30°C, recombinant mutant R138M); 0.057 mM for (R)-5-diphosphomevalonate (mutant R138M, 30°C, pH 7.0); 0.06 mM for ADP (pH 7.0, 30°C, recombinant mutant K48M); 0.06 mM for ADP (mutant K48M, 30°C, pH 7.0); 0.091 mM for ADP (pH 7.0, 30°C, recombinant mutant R93M); 0.091 mM for ADP (mutant R93M, 30°C, pH 7.0); 0.093 mM for ADP (pH 7.0, 30°C, recombinant mutant R111M); 0.093 mM for ADP (mutant R111M, 30°C, pH 7.0); 0.094 mM for ATP (pH 7.0, 30°C, recombinant mutant R73M); 0.094 mM for ATP (mutant R73M, 30°C, pH 7.0); 0.1 mM for (R)-mevalonate 5-phosphate (pH 7.0, 30°C, recombinant mutant R73M); 0.1 mM for (R)-5-phosphomevalonate (mutant R73M, 30°C, pH 7.0); 0.101 mM for ATP (pH 7.0, 30°C, recombinant mutant R93M); 0.101 mM for ATP (mutant R93M, 30°C, pH 7.0); 0.102 mM for (R)-mevalonate 5-phosphate (pH 7.0, 30°C, recombinant mutant R130M); 0.102 mM for (R)-mevalonate 5-diphosphate (pH 7.0, 30°C, recombinant mutant R130M); 0.102 mM for (R)-5-phosphomevalonate (mutant R130M, 30°C, pH 7.0); 0.102 mM for (R)-5-diphosphomevalonate (mutant R130M, 30°C, pH 7.0); 0.106 mM for ADP (pH 7.0, 30°C, recombinant mutant K69M); 0.106 mM for ADP (mutant K69M, 30°C, pH 7.0); 0.107 mM for ATP (pH 7.0, 30°C, recombinant wild-type enzyme); 0.107 mM for ATP (wild-type, 30°C, pH 7.0); 0.11 mM for (R)-mevalonate 5-phosphate (pH 7.0, 30°C, recombinant mutant K69M); 0.11 mM for (R)-5-phosphomevalonate (mutant K69M, 30°C, pH 7.0); 0.118 mM for ADP (pH 7.0, 30°C, recombinant mutant R73M); 0.118 mM for ADP (mutant R73M, 30°C, pH 7.0); 0.131 mM for (R)-mevalonate 5-phosphate (pH 7.0, 30°C, recombinant mutant K48M); 0.131 mM for (R)-5-phosphomevalonate (mutant K48M, 30°C, pH 7.0); 0.139 mM for (R)-mevalonate 5-diphosphate (pH 7.0, 30°C, recombinant mutant R141M); 0.139 mM for (R)-5-diphosphomevalonate (mutant R141M, 30°C, pH 7.0); 0.164 mM for ADP (pH 7.0, 30°C, recombinant mutant R130M); 0.164 mM for ADP (mutant R130M, 30°C, pH 7.0); 0.225 mM for (R)-mevalonate 5-phosphate (pH 7.0, 30°C, recombinant mutant R141M); 0.225 mM for (R)-5-phosphomevalonate (mutant R141M, 30°C, pH 7.0); 0.229 mM for ATP (pH 7.0, 30°C, recombinant mutant R130M); 0.229 mM for ATP (mutant R130M, 30°C, pH 7.0); 0.236 mM for ATP (pH 7.0, 30°C, recombinant mutant K48M); 0.236 mM for ATP (mutant K48M, 30°C, pH 7.0); 0.238 mM for ADP (pH 7.0, 30°C, recombinant mutant R84M); 0.238 mM for ADP (mutant R84M, 30°C, pH 7.0); 0.268 mM for ATP (pH 7.0, 30°C, recombinant mutant K69M); 0.268 mM for ATP (mutant K69M, 30°C, pH 7.0); 0.303 mM for ATP (pH 7.0, 30°C, recombinant mutant R84M); 0.303 mM for ATP (mutant R84M, 30°C, pH 7.0)
KM: 0.451 mM for ADP (pH 7.0, 30°C, recombinant mutant R138M); 0.451 mM for ADP (mutant R138M, 30°C, pH 7.0); 0.518 mM for ATP (pH 7.0, 30°C, recombinant mutant R138M); 0.518 mM for ATP (mutant R138M, 30°C, pH 7.0); 0.792 mM for ATP (pH 7.0, 30°C, recombinant mutant R111M); 0.792 mM for ATP (mutant R111M, 30°C, pH 7.0); 1.25 mM for (R)-mevalonate 5-diphosphate (pH 7.0, 30°C, recombinant mutant R111M); 1.25 mM for (R)-5-diphosphomevalonate (mutant R111M, 30°C, pH 7.0); 1.55 mM for (R)-mevalonate 5-diphosphate (pH 7.0, 30°C, recombinant mutant R84M); 1.55 mM for (R)-5-diphosphomevalonate (mutant R84M, 30°C, pH 7.0); 1.71 mM for (R)-mevalonate 5-phosphate (pH 7.0, 30°C, recombinant mutant R84M); 1.71 mM for (R)-5-phosphomevalonate (mutant R84M, 30°C, pH 7.0); 2.04 mM for (R)-mevalonate 5-phosphate (pH 7.0, 30°C, recombinant mutant R111M); 2.04 mM for (R)-5-phosphomevalonate (mutant R111M, 30°C, pH 7.0); 5.2 mM for ATP (pH 7.0, 30°C, recombinant mutant R141M); 5.2 mM for ATP (mutant R141M, 30°C, pH 7.0); 5.62 mM for ADP (pH 7.0, 30°C, recombinant mutant R141M); 5.62 mM for ADP (mutant R141M, 30°C, pH 7.0)
Variants: K48M (site-directed mutagenesis, the mutant shows altered kinetics and reduced activity in both forward and reverse reactions compared to the wild-type enzyme); K48M (mutant exhibits diminished Vmax values in both reaction directions with only slight Km perturbations); K69M (mutant exhibits diminished Vmax values in both reaction directions with only slight Km perturbations); R110M (no catalytic activity); R110M (site-directed mutagenesis, the mutant shows altered kinetics and highly reduced activity in both forward and reverse reactions compared to the wild-type enzyme); R111M (site-directed mutagenesis, the mutant shows altered kinetics and reduced activity in both forward and reverse reactions compared to the wild-type enzyme); R111M (substantially inflated Km values for mevalonate 5-phosphate and mevalonate 5-diphosphate); R130M (site-directed mutagenesis, the mutant shows altered kinetics and reduced activity in both forward and reverse reactions compared to the wild-type enzyme); R130M (mutant exhibits slight changes in Vmax values in both reaction directions with slight Km perturbations); R138M (site-directed mutagenesis, the mutant shows altered kinetics and reduced activity in both forward and reverse reactions compared to the wild-type enzyme); R138M (mutant exhibits slight changes in Vmax values in both reaction directions with slight Km perturbations); R141M (site-directed mutagenesis, the mutant shows altered kinetics and reduced activity in both forward and reverse reactions compared to the wild-type enzyme); R141M (50fold increase in Km value for ATP, 120fold increase for ADP); R73M (site-directed mutagenesis, the mutant shows altered kinetics and reduced activity in both forward and reverse reactions compared to the wild-type enzyme); R73M (mutant exhibits diminished Vmax values in both reaction directions with only slight Km perturbations); R84M (site-directed mutagenesis, the mutant shows altered kinetics and reduced activity in both forward and reverse reactions compared to the wild-type enzyme); R84M (50- and 33fold increase in Km value for mevalonate 5-phosphate and mevalonate 5-diphosphate, respectively); R93M (site-directed mutagenesis, the mutant shows altered kinetics and reduced activity in both forward and reverse reactions compared to the wild-type enzyme); R93M (mutant exhibits slight changes in Vmax values in both reaction directions with slight Km perturbations)
pH optimum: 7 (assay at)
Temperature optimum: 30 °C (assay at)
Cloning: gene PMVK, expression of His-tagged wild-type enzyme and mutants in Escherichia coli strain BL21(DE3)
Purification: recombinant His-tagged wild-type and mutant enzymes from Escherichia coli by nickel affinity chromatography
Names used: PMK

Schirra, F.; Richards, S.M.; Sullivan, D.A. Androgen influence on cholesterogenic enzyme mRNA levels in the mouse meibomian gland (2007), Curr. Eye Res., 32, 393-398.
Organisms: Mus musculus
Activators (+): testosterone (treatment of meibomian gland stimulates a significant increase in the mRNA levels of mevalonate kinase, phosphomevalonate kinase, mevalonate diphosphate decarboxylase, isopentenyl diphosphate isomerase, geranylgeranyl diphosphate synthase, squalene epoxidase, lanosterol synthase, lanosterol demethylase, and DELTA7-sterol reductase)
Source tissue: meibomian gland (from castrated mice. Treatment with androgens may promote cholesterol biosynthesis)